Pathway: heme O biosynthesis
Organism: Saccharolobus islandicus (strain M.16.27) (Sulfolobus islandicus)

Class: Porphyrin-containing compound metabolism

Sub-pathway: heme O from protoheme
Step 1 of 1: Protoheme IX farnesyltransferase, gene ctaB (M1627_1595), UniProt C3N652, EC 2.5.1.141
  heme b + (2E,6E)-farnesyl diphosphate + H2O = Fe(II)-heme o + diphosphate [RHEA:28070]
  Location: Cell membrane; Multi-pass membrane protein
  Function: Converts heme B (protoheme IX) to heme O by substitution of the vinyl group on carbon 2 of heme B porphyrin ring with a hydroxyethyl farnesyl side group.
  Evidence for the pathway: by sequence model
